Tumor necrosis factor (TNF) receptor, IkappaB kinase/nuclear factor kappa B (IKK/NFKB), c-Jun N-terminal kinase (JNK), and apoptosis in hepatocellular carcinoma (HCC) development
Inflammation and Liver Cancer: Molecular Mechanisms and Therapeutic Targets. Yoon Mee Yang, et al. Semin Liver Dis. ;39(1):26-42. PMC6616367, F1

Tumor necrosis factor (TNF) receptor, IkappaB kinase/nuclear factor kappa B (IKK/NF-κB), c-Jun N-terminal kinase (JNK), and apoptosis in hepatocellular carcinoma (HCC) development. In the development of inflammation-associated HCC, the IKK/NF-κB, JNK, and apoptosis pathways play both pro- and antitumorigenic roles. Activation of death receptors, including TNF receptor type I, leads to the formation of “complexI,” consisting of TNF receptor-associated death domain (TRADD), TNF receptor-associated factor 2 (TRAF2), and cellular inhibitor of apoptosis protein (cIAP). Polyubiquitination of receptor-interacting protein 1 (RIP1) recruits and activates the TAK1 and IKK complexes (IKKα/IKKβ/NF-kappa-B essential modulator [NEMO]). TAK1 activates the JNK mitogen-activated protein kinase (MAPK) pathway in a phosphorylation-dependent manner. TAK1 also phosphorylates and activates the IKK complex, leading to the phosphorylation, ubiquitination, and degradation of IκBα. This degradation results in the nuclear translocation and activation of NF-κB, comprising the p50 and p65 subunits. NF-κB promotes tumorigenesis by inducing inflammatory factors but prevents tumorigenesis by suppressing apoptotic pathways. NEMO regulates NF-κB activation and directly prevents the formation of the complex IIb (RIP kinase 1 [RIPK1], Fas-associated protein with death domain [FADD], caspase-8). RIPK1 kinase induces complex IIb-mediated hepatocyte apoptosis. NEMO and RIPK1 negatively regulate the formation of complex IIa (TRADD, FADD, caspase-8). Inhibition of caspase-8 and/or FADD leads to phosphorylation of RIP1 and RIP3 and induction of necroptosis. JNK is crucial for compensatory proliferation by increasing c-Myc and decreasing p21.

Text mining of the figure suggests these Homo sapiens genes: TNF, TRAF2, FADD, RIPK1, RIPK3, TAB2, TAB3, NDUFA13, MICE, TG, TRADD
